MALAT1 in cancer pathways.Notes: MALAT1 promotes generation of the six phenotypes of cancer
MALAT1: a potential biomarker in cancer. Zhi-Xing Li, et al. Cancer Manag Res. 2018;10:6757-6768. PMC6289210, F1

MALAT1 in cancer pathways.Notes: MALAT1 promotes generation of the six phenotypes of cancer. Diagram partly adapted from Schmitt AM, Chang HY. Long noncoding RNAs in cancer pathways. Cancer Cell. 2016; 29(4):452–463). Copyright 2016, with permission from Elsevier. Cancer pathways of MALAT1 involved in metastasis, proliferation, cell death, immunity, angiogenesis, and drug resistance are shown. ELAVL1, ELAV-like protein 1 or HuR (human antigen R); NLRP3, NACHT, LRR and PYD domains-containing protein 3; DKK1, Dickkopf1, a Wnt/β-catenin signaling pathway inhibitor; SYK, Spleen tyrosine kinase, also known as Syk; HIF-2a,hypoxia-inducible factor-2a (HIF-2a); FOXM1, Forkhead box protein M1 (FOXM1).Abbreviations: MALAT1, metastasis associated in lung adenocarcinoma transcript 1; SPRR, small proline-rich proteins.

Candidate Homo sapiens genes, from OCR of the figure and alias matching: MALAT1, BAX, SYK, CDH1, CDH2, ELAVL1, NLRP3, DKK1, CTNNB1, IL6, MASCRNA, FOXM1
